yxbG
Bacillus subtilis 168, DBTBS 4.1

Genes
Genes Synonyms Direction Genome position Function COG ID
yxbG yxaU + 4091845..4092666 COG1028IQR

Operon evidence: Northern blotting (0.9 kb transcript); upstream and downstream gene are on the opposite strand
Reference: Yoshida K, et al. (2000)

Promoters

No Data

Terminator

Terminator sequence Absolute position Position from stop codon Free energy [kcal/mol] Downstream of
AATAAGAGAGGGAGCCCCCTCTCTTTTTGTCTTTTAAA
     >>>>>>>    <<<<<<<
4092667..4092684
1..18
-13.0
yxbG
